FUR1 (SGD:S000001170)
GO-CAM causal activity model. Organism: Saccharomyces cerevisiae S288C.

Annotated activities:
- FUR1 acts in pyrimidine-containing compound salvage [direct assay: PMID 2189783]
- FUR1 has uracil phosphoribosyltransferase activity [direct assay: PMID 2189783]
Other statements:
- FUR1 (located in cytoplasm) [curator inference: PMID 2189783]